# 2-epi-5-epi-Valiolone 7-phosphate
KEGG compound C17692

## Properties
- Formula: C7H13O9P
- Exact mass: 272.0297
- Mol weight: 272.15

## Reactions
- 2-epi-5-epi-Valiolone 7-phosphate <=> 5-epi-Valiolone 7-phosphate (R11081, EC 5.1.3.35)
- ATP + 2-epi-5-epi-Valiolone <=> ADP + 2-epi-5-epi-Valiolone 7-phosphate (R11185, EC 2.7.1.188)

## Pathways
- Acarbose and validamycin biosynthesis (map00525)
- Metabolic pathways (map01100)
- Biosynthesis of secondary metabolites (map01110)

## Modules
- Acarbose biosynthesis, sedoheptulopyranose-7P => acarbose (M00814)

## Cross-references
- PubChem: 254741157
